# Pkm (pyruvate kinase, muscle)

Organism: Mus musculus
Source: PhosphoSitePlus regulatory sites

Modified sites with a known effect (2):
- S37 phosphorylation: MCRLDIDsAPITARN | function: intracellular localization | process: apoptosis, induced | PMID 35637461; 36322626; 37126714
- Y105 phosphorylation: FASDPILyRPVAVAL | domain PK | function: molecular association, regulation; intracellular localization; enzymatic activity, inhibited; phosphorylation | process: carcinogenesis, induced; carcinogenesis, altered; apoptosis, induced; cell differentiation, induced; transcription, induced; signaling pathway regulation; cell growth, altered | protein binding: PKM iso2 (disrupted); PKM (induced); PKM (disrupted) | PMID 19920251; 23640882; 31988148; 32101747; 32697823; 32863213; 33984439; 35637461; 36244646; 36348389; 36450257; 37126714; 37196116

Protein type: Carbohydrate Metabolism - glycolysis and gluconeogenesis; Carbohydrate Metabolism - pyruvate; EC 2.7.1.40; KINASE; Kinase, other; Mitochondrial; Nucleotide Metabolism - purine
UniProt: P52480
